NVP ABE171
Homo sapiens, Comparative Toxicogenomics Database, MeSH C451724

NVP ABE171 results in decreased activity of protein:
- PDE4A, PDE4B, PDE4C, PDE4D (PMID 11907180)

NVP ABE171 results in decreased secretion of protein:
- IFNG, IL4, IL5 (PMID 11907180)

Interactions in context:
- NVP ABE171 inhibits the reaction [[Lipopolysaccharides co-treated with IFNG protein] results in increased secretion of TNF protein] (PMID 11907180)

Effects on cell and tissue processes:
- NVP ABE171 results in increased negative regulation of cyclic-nucleotide phosphodiesterase activity, in Keratinocytes, Cell Line (PMID 11907180)
- [NVP ABE171 results in increased negative regulation of cyclic-nucleotide phosphodiesterase activity] promotes the reaction [Isoproterenol results in increased abundance of Cyclic AMP], in Keratinocytes, Cell Line (PMID 11907180)
- NVP ABE171 inhibits the reaction [N-Formylmethionine Leucyl-Phenylalanine results in increased positive regulation of respiratory burst involved in inflammatory response], in Neutrophils, Cells, Cultured (PMID 11907180)
- NVP ABE171 results in decreased positive regulation of respiratory burst involved in inflammatory response, in Eosinophils, Cells, Cultured (PMID 11907180)
